MNXR182304: RXN-8848.c.metaexp.NADP_NADPH

Reaction: anthranilate + NADP(+) + H2O = 2-hydroxylaminobenzoic acid + NADPH
Mass and charge balanced.
Compounds:
- anthranilate (MNXM188; chebi:16567), C7H6NO2, charge -1, SMILES NC1=C(C(=O)[O-])C=CC=C1
- NADP(+) (MNXM5; chebi:58349), C21H25N7O17P3, charge -3, SMILES NC(=O)C1=CC=C[N+]([C@@H]2O[C@H](COP(=O)([O-])OP(=O)([O-])OC[C@H]3O[C@@H](N4C=NC5=C4N=CN=C5N)[C@H](OP(=O)([O-])[O-])[C@@H]3O)[C@@H](O)[C@H]2O)=C1
- H2O (WATER; mnx:WATER), H2O, charge 0, SMILES [H]O[H]
- 2-hydroxylaminobenzoic acid (MNXM3814; chebi:25618), C7H7NO3, charge 0, SMILES O=C(O)C1=C(NO)C=CC=C1
- NADPH (MNXM738702; chebi:57783), C21H26N7O17P3, charge -4, SMILES NC(=O)C1=CN([C@@H]2O[C@H](COP(=O)([O-])OP(=O)([O-])OC[C@H]3O[C@@H](N4C=NC5=C4N=CN=C5N)[C@H](OP(=O)([O-])[O-])[C@@H]3O)[C@@H](O)[C@H]2O)C=CC1

The same reaction in each source database:
- ModelSEED rxn37373 (RXN-8848.c.metaexp.NADP_NADPH): NADPH + H+ + o-Hydroxylaminobenzoate = H2O + NADP + Anthranilate
